# G protein-coupled bile acid receptor 1
KEGG ortholog K08400
Symbol: GPBAR1

Functional classification
  KEGG Orthology (KO) > Brite Hierarchies > Protein families: signaling and cellular processes > G protein-coupled receptors
  G protein-coupled receptors > Rhodopsin family > Lipid > Bile acid

Genes in model organisms
  Homo sapiens (human): GPBAR1
  Mus musculus (house mouse): Gpbar1
  Rattus norvegicus (rat): Gpbar1
  Danio rerio (zebrafish): 100000545, gpbar1

Cross-references
  GO: 0038181
  TC: 9.A.14.21

References
  Maruyama T et al. Identification of membrane-type receptor for bile acids (M-BAR). Biochem Biophys Res Commun 298:714-9 (2002) doi:10.1016/S0006-291X(02)02550-0
